Galactosylgalactosylxylosylprotein 3-beta-glucuronosyltransferase 3 (gene B3GAT3, UniProt O94766, HMDBP00933, locus 11q12.3); also called Beta-1,3-glucuronyltransferase 3, GlcAT-I, GlcUAT-I, Glucuronosyltransferase I, UDP-GlcUA:Gal beta-1,3-Gal-R glucuronyltransferase

Organism: Homo sapiens
EC: 2.4.1.135
Location: Golgi apparatus membrane; Single-pass type II membrane protein
General function: Involved in galactosylgalactosylxylosylprotein 3-beta-glucuronosyltransferase activity
Specific function: Glycosaminoglycans biosynthesis. Involved in forming the linkage tetrasaccharide present in heparan sulfate and chondroitin sulfate. Transfers a glucuronic acid moiety from the uridine diphosphate-glucuronic acid (UDP-GlcUA) to the common linkage region trisaccharide Gal-beta-1,3-Gal-beta-1,4-Xyl covalently bound to a Ser residue at the glycosaminylglycan attachment site of proteoglycans. Can also play a role in the biosynthesis of l2/HNK-1 carbohydrate epitope on glycoproteins. Shows strict specificity for Gal-beta-1,3-Gal-beta-1,4-Xyl, exhibiting negligible incorporation into other galactoside substrates including Galbeta1-3Gal beta1-O-benzyl, Galbeta1-4GlcNAc and Galbeta1-4Glc.
Domains: Glyco_transf_43 (PF03360)

Reactions
Uridine diphosphate glucuronic acid + 3-beta-D-galactosyl-4-beta-D-galactosyl-O-beta-D-xylosylprotein = Uridine 5'-diphosphate + 3-beta-D-glucuronosyl-3-beta-D-galactosyl-4-beta-D-galactosyl-O-beta-D-xylosylprotein (experimental data)
UDP-D-glucuronate+ = UDP+ (experimental data; R05928)

Associated metabolites
Manganese; Chondroitin; Heparan sulfate; Uridine 5'-diphosphate (PMID 17139284, 17016423); Uridine diphosphate glucuronic acid

Pathways
Glycosaminoglycan biosynthesis - chondroitin sulfate / dermatan sulfate (map00532); Glycosaminoglycan biosynthesis - heparan sulfate / heparin (map00534); protein glycosylation

Gene Ontology
Biological process: carbohydrate metabolic process; chondroitin sulfate metabolic process; protein glycosylation; chondroitin sulfate proteoglycan biosynthetic process; heparan sulfate proteoglycan biosynthetic process; dermatan sulfate proteoglycan biosynthetic process
Cellular component: integral to membrane; cis-Golgi network; Golgi membrane
Component: cell part; membrane
Function: catalytic activity; galactosylgalactosylxylosylprotein 3-beta-glucuronosyltransferase activity; glucuronosyltransferase activity; udp-glycosyltransferase activity; transferase activity, transferring glycosyl groups; transferase activity
Molecular function: galactosylgalactosylxylosylprotein 3-beta-glucuronosyltransferase activity; manganese ion binding

References
PMID 15489334, PMID 9506957, PMID 10842173, PMID 9927678, PMID 10526176, PMID 10946001